Abcd2 (MGI:MGI:1349467)
Organism: Mus musculus
Type: Gene Ontology causal activity model

Annotated activities:
- Abcd2 acts causally upstream of or within response to bacterium [PMID 23012479]
Other statements:
- Abcd2 (located in mitochondrion) [PMID 18614015]